Hmcn2 (MGI:MGI:2677838)
Organism: Mus musculus
Type: Gene Ontology causal activity model

Other statements:
- Hmcn2 (located in basement membrane (part of epithelial cell; part of eye)) [PMID 17015624]
- Hmcn2 (located in cell cortex (part of epithelial cell; part of eye)) [PMID 17015624]
- Hmcn2 (located in cell junction (part of lens)) [PMID 17015624]
- Hmcn2 (located in extracellular region (part of trophectoderm; part of epithelial cell)) [PMID 17015624]